Reaction: 2-aminophenol + CO2 = 3-hydroxyanthranilate + ADP
Not balanced or not checked.

The same reaction in each source database:
- ModelSEED: ADP + 3-Hydroxyanthranilate = CO2 + o-Aminophenol

Names: R02669_c
EC numbers: 4.1.1.-
Source identifiers: ModelSEED rxn31664
MetaNetX MNXR179977
